EC 1.14.14.88, isoflavone 3'-hydroxylase (SABIO-RK enzyme)
Other names: formononetin,NADPH:oxygen oxidoreductase (3'-hydroxylating); isoflavone 3'-monooxygenase
Class: Oxidoreductases > Acting on paired donors with incorporation of molecular oxygen > With reduced flavin or flavoprotein as one donor, and incorporation of one atom of oxygen

Reactions measured:
- H+ + NADPH + O2 + Formononetin <-> H2O + NADP+ + Calycosin
- H+ + NADPH + O2 + Biochanin A <-> H2O + NADP+ + 3'-Hydroxybiochanin A